Organism: Tuber melanosporum (strain Mel28) (Perigord black truffle)

Sub-pathway: S-methyl-5-thio-alpha-D-ribose 1-phosphate from S-methyl-5'-thioadenosine (phosphorylase route)
Step 1 of 1: S-methyl-5'-thioadenosine phosphorylase, gene GSTUM_00007013001, UniProt D5GFR0, EC 2.4.2.28
  S-methyl-5'-thioadenosine + phosphate => 5-(methylsulfanyl)-alpha-D-ribose 1-phosphate + adenine [RHEA:11852]
  Location: Cytoplasm. Nucleus
  Evidence for the pathway: by sequence model

Sub-pathway: L-methionine from S-methyl-5-thio-alpha-D-ribose 1-phosphate
Step 5 of 6: Acireductone dioxygenase, gene ADI1, UniProt D5GE59, EC 1.13.11.54, 1.13.11.53
  1,2-dihydroxy-5-(methylsulfanyl)pent-1-en-3-one + O2 = 4-methylsulfanyl-2-oxobutanoate + formate + 2 H(+) [RHEA:24504]
  1,2-dihydroxy-5-(methylsulfanyl)pent-1-en-3-one + O2 = 3-(methylsulfanyl)propanoate + CO + formate + 2 H(+) [RHEA:14161]
  Cofactors: Fe(2+), Ni(2+)
  Location: Cytoplasm. Nucleus
  Evidence for the pathway: by sequence model

Pathway: L-methionine biosynthesis via salvage pathway (amino-acid biosynthesis) in Tuber melanosporum (strain Mel28) (Perigord black truffle).
